MNXR106267: Mitochondrial Carrier (MC)

Reaction: PMF [side 1] + (S)-malate [side 2] + isocitrate(3-) [side 1] = PMF [side 2] + (S)-malate [side 1] + isocitrate(3-) [side 2]
Mass and charge balanced. Transport between compartments.
Compounds:
- PMF (MNXM01; mnx:PMF), H, charge 1, SMILES [H+]
- (S)-malate (MNXM1107192; chebi:15589), C4H4O5, charge -2, SMILES O=C([O-])C[C@H](O)C(=O)[O-]
- isocitrate(3-) (MNXM89661; chebi:16087), C6H5O7, charge -3, SMILES O=C([O-])CC(C(=O)[O-])C(O)C(=O)[O-]
EC numbers: 2.A.29.7.2

The same reaction in each source database:
- BiGG r2387 (Mitochondrial Carrier (MC)): L-Malate [cytosol] + H+ [mitochondrion] + Isocitrate [mitochondrion] = H+ [cytosol] + Isocitrate [cytosol] + L-Malate [mitochondrion]
- VMH r2387: h [cytosol] + L-malate [mitochondrion] + Isocitrate [cytosol] => h [mitochondrion] + Isocitrate [mitochondrion] + L-malate [cytosol]
